A drug

## Properties
* Source: Coix lacryma-jobi
* Component: Starch, Coixinden A, Coixinden B, Coixenolide, Palmitic acid, Stearic acid, Benzoxazinones, Polysaccharide, Protein

## Efficacy
* Analeptic, Wart removal

The drug described above: Coix seed (JP18)
KEGG drug D06798
Also called: Coix extract; Powdered coix seed (JP18)

## Classification
* Therapeutic category of drugs in Japan > 5  Crude drugs and Chinese medicine formulations > 51  Crude drugs > 510  Crude drugs > 5100  Crude drugs
* Therapeutic category of drugs in Japan > 5  Crude drugs and Chinese medicine formulations > 59  Other crude drugs and Chinese medicine formulations > 590  Other crude drugs and Chinese medicine formulations > 5900  Other crude drugs and Chinese medicine formulations
* Classification of Japanese OTC drugs > Agents for integumentary system > 59 Skin emollient (incl. pus extrusion)
* Risk category of Japanese OTC drugs > Third-class OTC drugs > Crude drugs > Coix seed
* Traditional Chinese Medicine in Japan > Crude drugs > Drugs for dampness > Diuretic drugs
* Crude drugs > Monocot plants > Poaceae (grass family)
* Drugs listed in the Japanese Pharmacopoeia > Crude drugs

## Comment
* Poaceae (grass family) Coicis semen
* Major component: Coixenolide
* Therapeutic category: 5100 5900
* Product: D06798<JP>

## Cross-references
* PubChem: 47208449
